Possible Homo sapiens genes, matched automatically to the figure's text: SYK, BTK, CARD11, BCL10, MALT1, MTOR

Caption: Representation of ITAM- and ITIM-mediated activation and inhibition pathways
Paper: Small molecules as ligands in the tuning of immune regulatory receptors. Laura Fioretto, et al. Front Immunol. 2025;16(NA). PMC12426008, F2
Pathway figure: Small molecules as ligands in the tuning of immune regulatory receptors
